Organism: Homo sapiens
Location: Nucleus
General function: Involved in zinc ion binding
Specific function: Probably functions as a transcription factor in the earliest stages of the left-right (LR) body axis formation
Domains: zf-C2H2 (PF00096)

## Associated metabolites
Zinc

## Gene Ontology
Component: intracellular; cell part
Function: cation binding; nucleic acid binding; zinc ion binding; transition metal ion binding; binding; metal ion binding; ion binding

## References
PMID 15489334, PMID 15772651, PMID 16959974, PMID 9354794, PMID 14681828, PMID 17295247

Protein: Zinc finger protein ZIC 3 (gene ZIC3, UniProt O60481, HMDBP10923); also called Zinc finger protein of the cerebellum 3